homoglutathione biosynthesis

Organisms with evidence: Glycine max, Lotus japonicus
Source: PlantCyc 17.0

Identifier: PWY-6840
Pathway class: Reductant Biosynthesis
Linked pathways: homoglutathione -> homophytochelatin biosynthesis
Expected taxonomic range: Fabaceae
References: PMID 15937325, 19948790, 10557236, 14601672

Summary:
The tripeptide glutathione plays an important role in cellular redox control and detoxification of heavy metals, electrophilic xenobiotics, and toxic side products of normal plant metabolism. In some legume tissues, homoglutathione can partially or completely replace glutathione [PMID 14601672]. The initial step of homoglutathione biosynthesis resembles that of glutathione biosynthesis. Once the dipeptide γ-glutamylcysteine was formed in the initial reaction, a β-alanine residue is added to form homoglutathione.

Reactions in order:
1. L-glutamate + L-cysteine + ATP => γ-L-glutamyl-L-cysteine + ADP + phosphate + H+ (EC 6.3.2.2; GLUTCYSLIG-RXN)
   enzyme: glutamate-cysteine ligase [Arabidopsis thaliana], encoded by AT4G23100; located in chloroplast, chloroplast stroma; evidence: PMID 15180996, 7937837, 1112810. Note: The enzyme catalyzing the first step in the glutathione biosynthesis, i.e. glutamate-cysteine ligase has been isolated from Arabidopsis thaliana [PMID 7937837]. This step has been discussed as the rate-limiting step of the glutathione biosynthesis. The protein was recombinant expressed in E. coli and its molecular function of catalyzing the ATP-dependent formation of the dipeptide γ-glutamylcysteine from cysteine and glutamate demonstrated. The kinetic mechanism of the reaction has been described to fit a ter-reactant kinetic mechanism displaying a preferred order of substrate addition. The regulation of the enzyme appears to differ from other related eukaryotic enzymes as it undergoes a conformational change that causes modified activities in response to redox conditions and is not associated with a regulatory subunit being reported from mammalian enzymes.
   enzyme: gamma-glutamylcysteine synthetase [Lotus japonicus], encoded by ECS
2. β-alanine + γ-L-glutamyl-L-cysteine + ATP => H+ + phosphate + homoglutathione + ADP (EC 6.3.2.23; HOMOGLUTATHIONE-SYNTHASE-RXN)
   enzyme: homoglutathione synthetase [Lotus japonicus], encoded by hgshs

Genes (3): AT4G23100, ECS, hgshs
